A compound

[Properties]
- Formula: C23H39NO
- Exact mass: 345.3032
- Mol weight: 345.56

[Classification]
- Phytochemical compounds > Alkaloids > Alkaloids derived by amination reactions > Steroid alkaloids

This compound is Irehine.
KEGG compound C10810

[Cross-references]
- CAS: 2309-39-9
- PubChem: 12993
- KNApSAcK: C00002252
- NIKKAJI: J17.222G
